Neuropeptide W-30
KEGG compound C16032

Properties
Sequence: Trp Tyr Lys His Val Ala Ser Pro Arg Tyr His Thr Val Gly Arg Ala Ala Gly Leu Leu Met Gly Leu Arg Arg Ser Pro Tyr Leu Trp
Type: Peptide
Organism: Homo sapiens

Classification
Bioactive peptides > Neuropeptides > Feeding-related peptide

Cross-references
PubChem: 47205342
ChEBI: 80256
NIKKAJI: J2.803.327C
